Biosynthetic pathway of alpha-linolenic acid metabolism and flavonoid biosynthesis
Integrated metabolomics and transcriptomics analysis comprehensively revealed the underlying metabolite mechanism difference between Male and Female Eucommia ulmoides Oliver. Pei-lu Wang, et al. BMC Plant Biol. 2025;25(NA). PMC12048979, F9

Potential biosynthetic pathway of alpha-linolenic acid metabolism and flavonoid biosynthesis. DEGs and DAMs of alpha-linolenic acid metabolism in contrast FEC vs. MEC (A) and flavonoid biosynthesis in contrast FEF vs. MEF (B) based on the KEGG pathway database. (The red colors represent up-regulation in the MEC (A) and the MEF sample (B), green colors represent down-regulation, and blue colors represent mix-regulation)

Automatic matches of the figure's words to Homo sapiens gene names (unchecked): PLA2G4A, PLA2G4C, PLA2G4D, PLAAT3, ARHGAP31, LYST, PTPRF
